Relations of Homo sapiens MAP2K1 in NCI Pathway Interaction Database, through Pathway Commons
These relations were computed from reaction records, so a cited paper may support only one of the underlying steps.

MAP2K1 has its phosphorylation controlled by MAP3K8 [PMID 7731726, 7935374, 8131746, 8394352, 8621729, 8631303 and 110 more].